iCN718: ORN transport
Organism: Acinetobacter baumannii AYE
1 reaction and 1 gene.

1. Ornithine transport via ABC system, EC 3.6.3.21
   ATP C10H12N5O13P3 [cytosol] + H2O [cytosol] + Ornithine [extracellular space] → ADP C10H12N5O10P2 [cytosol] + H+ [cytosol] + Ornithine [cytosol] + Phosphate [cytosol]
   Genes: ABAYE_RS11415